Pathway: UMP biosynthesis via de novo pathway
Organism: Methylorubrum extorquens (strain PA1) (Methylobacterium extorquens)

Class: Pyrimidine metabolism

Sub-pathway: (S)-dihydroorotate from bicarbonate
Step 2 of 3: Aspartate carbamoyltransferase catalytic subunit, gene pyrB (Mext_3312), UniProt A9W737, EC 2.1.3.2
  carbamoyl phosphate + L-aspartate = N-carbamoyl-L-aspartate + phosphate + H(+) [RHEA:20013]
  Evidence for the pathway: by sequence model

Sub-pathway: UMP from orotate
Step 1 of 2: Orotate phosphoribosyltransferase, gene pyrE (Mext_3194), UniProt A9VYY9, EC 2.4.2.10
  orotidine 5'-phosphate + diphosphate = orotate + 5-phospho-alpha-D-ribose 1-diphosphate [RHEA:10380]
  Cofactors: Mg(2+)
  Evidence for the pathway: by sequence model
Step 2 of 2: Orotidine 5'-phosphate decarboxylase, gene pyrF (Mext_1520), UniProt A9W2W3, EC 4.1.1.23
  orotidine 5'-phosphate + H(+) = UMP + CO2 [RHEA:11596]
  Evidence for the pathway: by sequence model
